E 4021
Homo sapiens, Comparative Toxicogenomics Database, MeSH C091517

Interactions in context:
- E 4021 inhibits the reaction [PDE7B protein results in increased hydrolysis of Cyclic AMP] (PMID 10814504)
- E 4021 inhibits the reaction [PDE8A protein results in increased metabolism of Cyclic AMP] (PMID 12681444)
- E 4021 inhibits the reaction [PDE8B protein results in increased metabolism of Cyclic AMP] (PMID 12681444)
